Caption: Autophagy activity in T cells, antigen presenting cells (APCs), and dying cells affects T cell immunity. Autophagy in APCs such as dendritic cells delivers intracellular and extracellular antigens to endo-lysosomal vesicles where it can intersect the MHC-II presentation pathway and stimulate a CD4+ T cell response. Peptidylarginine deiminases (PADs) in autophagosomes generate citrullinated peptides, thereby affecting the repertoire of antigens being presented. Extracellular antigens can also be delivered to the endoso-lysosome by LAP. Autophagy-mediated release of ATP by dying cells, such as those infected by viruses, leads to engulfment by the APC. Internalized antigens from the dying cell can then be cross-presented on MHC-I molecules to stimulate CD8+ T cells, a process mediated by autophagy or potentially LAP downstream of GCN2 activation. The removal of ROS producing mitochondria inhibits calpain-mediated processing of IL-1α, thereby decreasing Th17 differentiation of CD4+ T cells by secreted IL-1α. Naïve CD4+ T cells require autophagy for survival and proliferation, and cytokine production once activated. The establishment of memory by CD8+ T cells is also dependent on autophagy.
Paper: Crosstalk between autophagy and inflammatory signaling pathways: balancing host defence and homeostasis. Ken Cadwell. Nat Rev Immunol. ;16(11):661-675. PMC5343289, F3
Pathway figure: Crosstalk between autophagy and inflammatory signaling pathways: balancing host defence and homeostasis
